microRNA: ath-miR172b-3p
Species: Arabidopsis thaliana
Database: miRTarBase
Content: experimentally tested microRNA to target interactions; genes are those of the organism named

Repressed targets with strong evidence (1):
- AP2 (Integrase-type DNA-binding superfamily protein): In situ hybridization, Western blot (site GCAGCUGCUUCCUCUGGUUUCUCU, GCAGCUGCUUCCUCAGGUUUAUCU); PMID 12893888
